asiatic acid
Gallus gallus, Comparative Toxicogenomics Database, MeSH C017032

Asiatic acid results in increased expression of mRNA:
- GCLC, HMOX1, NFE2L2, NQO1 (PMID 36244460)

Asiatic acid results in increased expression of protein:
- HMOX1, NFE2L2, NQO1 (PMID 36244460)

Asiatic acid results in decreased expression of protein:
- KEAP1 (PMID 36244460)

Interactions in context:
- asiatic acid inhibits the reaction [lipopolysaccharide, E coli O55-B5 results in decreased activity of CAT protein] (PMID 36244460)
- asiatic acid inhibits the reaction [lipopolysaccharide, E coli O55-B5 results in decreased expression of FTH1 mRNA] (PMID 36244460)
- asiatic acid inhibits the reaction [lipopolysaccharide, E coli O55-B5 results in decreased expression of FTH1 protein] (PMID 36244460)
- asiatic acid promotes the reaction [lipopolysaccharide, E coli O55-B5 results in increased expression of GCLC mRNA] (PMID 36244460)
- asiatic acid inhibits the reaction [lipopolysaccharide, E coli O55-B5 results in decreased expression of GPX4 mRNA] (PMID 36244460)
- asiatic acid inhibits the reaction [lipopolysaccharide, E coli O55-B5 results in decreased expression of GPX4 protein] (PMID 36244460)
- [asiatic acid co-treated with lipopolysaccharide, E coli O55-B5] results in increased expression of HMOX1 protein (PMID 36244460)
- asiatic acid promotes the reaction [lipopolysaccharide, E coli O55-B5 results in increased expression of HMOX1 mRNA] (PMID 36244460)
- [asiatic acid co-treated with lipopolysaccharide, E coli O55-B5] results in decreased expression of KEAP1 mRNA (PMID 36244460)
- asiatic acid promotes the reaction [lipopolysaccharide, E coli O55-B5 results in decreased expression of KEAP1 protein] (PMID 36244460)
- [asiatic acid co-treated with lipopolysaccharide, E coli O55-B5] results in increased expression of NFE2L2 mRNA (PMID 36244460)
- asiatic acid promotes the reaction [lipopolysaccharide, E coli O55-B5 results in increased expression of NFE2L2 protein] (PMID 36244460)
- [asiatic acid co-treated with lipopolysaccharide, E coli O55-B5] results in increased expression of NQO1 mRNA (PMID 36244460)
- asiatic acid promotes the reaction [lipopolysaccharide, E coli O55-B5 results in increased expression of NQO1 protein] (PMID 36244460)
- asiatic acid inhibits the reaction [lipopolysaccharide, E coli O55-B5 results in increased expression of PTGS2 mRNA] (PMID 36244460)
- asiatic acid inhibits the reaction [lipopolysaccharide, E coli O55-B5 results in increased expression of PTGS2 protein] (PMID 36244460)
- asiatic acid inhibits the reaction [lipopolysaccharide, E coli O55-B5 results in decreased expression of SLC7A11 mRNA] (PMID 36244460)
- asiatic acid inhibits the reaction [lipopolysaccharide, E coli O55-B5 results in decreased expression of SLC7A11 protein] (PMID 36244460)

Effects on cell and tissue processes:
- asiatic acid inhibits the reaction [[lipopolysaccharide, E coli O55-B5 affects cellular iron ion homeostasis] which results in increased abundance of Iron], in Kidney, Intracellular Space (PMID 36244460)
- asiatic acid inhibits the reaction [[lipopolysaccharide, E coli O55-B5 results in increased detection of oxidative stress] which results in increased abundance of Malondialdehyde], in Kidney (PMID 36244460)
- asiatic acid inhibits the reaction [lipopolysaccharide, E coli O55-B5 results in decreased glutathione peroxidase activity], in Kidney (PMID 36244460)
- asiatic acid inhibits the reaction [lipopolysaccharide, E coli O55-B5 results in increased leukocyte migration involved in inflammatory response], in Kidney (PMID 36244460)
- asiatic acid inhibits the reaction [lipopolysaccharide, E coli O55-B5 results in decreased superoxide dismutase activity], in Kidney (PMID 36244460)
